Latrophilin 2 splice variant babbe (UniProt O97808, BMDBP02076)

Organism: Bos taurus
Type: enzyme
General function: Involved in G-protein coupled receptor activity

Associated metabolites
Sucrose